Ortholog: beta-lactamase class A OXY
KEGG ortholog K24153
Symbol: blaOXY
EC: 3.5.2.6

[Functional classification]
* KEGG Orthology (KO) > Not Included in Pathway or Brite > Unclassified: metabolism > Enzymes with EC numbers
* Enzymes > 3. Hydrolases > 3.5  Acting on carbon-nitrogen bonds, other than peptide bonds > 3.5.2  In cyclic amides > 3.5.2.6  beta-lactamase

[Cross-references]
* COG: COG2367
* GO: 0008800

[References]
* Arakawa Y et al. Chromosomal beta-lactamase of Klebsiella oxytoca, a new class A enzyme that hydrolyzes broad-spectrum beta-lactam antibiotics. Antimicrob Agents Chemother 33:63-70 (1989) PMID:2653216
